GDP-mannose biosynthesis

Organisms with evidence: Arabidopsis thaliana
Source: PlantCyc 17.0

Reactions in order:
1. α-D-glucose 6-phosphate <=> β-D-fructofuranose 6-phosphate (EC 5.3.1.9; PGLUCISOM-RXN)
   enzyme: glucose-6-phosphate isomerase [Spinacia oleracea], encoded by GPIS; evidence: PMID 9651529. Note: Higher plants have two isoforms of glucose-6-phosphate isomerase, a cytosolic enzyme and a chloroplast enzyme. Both have been purified from spinach. The protein sequences were used to clone the corresponding cDNAs.
   enzyme: phosphoglucose isomerase [Arabidopsis thaliana], encoded by PGI1 (AT4G24620); evidence: PMID 10806248. Note: An Arabidopsis mutant (pgi1-1) with a missense mutation of the PGI1 gene has a reduced plastidic phosphoglucose isomerase (PGI) activity representing only 6.5% of that of the wild-type. The mutant is deficient in starch synthesis.
   enzyme: phosphoglucose isomerase [Musa acuminata], gene not recorded; evidence: PMID 11758906. Note: A protein with phosphoglucose isomerase activity was partially purified from the pulp of peeled banana Musa acuminata fruits. In fact, the purification procedure revealed two pools with the same activity. Those pools were named Pool Sephacryl 1 (PGI1) and Pool Sephacryl 2 (PGI2), and represent protein fraction of higher and lower ionic strength, respectively. PGI1 has an pI value of 5.15. The activities of both pools are relatively similar (in the 700-900 μmol glucose 6-phosphate.h^-1 range) but differ in terms of heat-resistance, with PGI1 being most heat-resistant (70% of original activity remains after 10 min at 56°C).
   enzyme: phosphoglucose isomerase [Musa acuminata], gene not recorded; evidence: PMID 11758906. Note: A protein with phosphoglucose isomerase activity was partially purified from the pulp of peeled banana Musa acuminata fruits. In fact, the purification procedure revealed two pools with the same activity. Those pools were named Pool Sephacryl 1 (PGI1) and Pool Sephacryl 2 (PGI2), and represent protein fraction of higher and lower ionic strength, respectively. PGI2 has an pI value of 6.41. The activities of both pools are relatively similar (in the 700-900 μmol glucose 6-phosphate.h^-1 range) but differ in terms of heat-resistance, with PGI2 being least heat-resistant (30% of original activity remains after 10 min at 56°C).
   enzyme: phosphohexose isomerase [Triticum aestivum], gene not recorded; inhibited by Hg2+, D-gluconate 6-phosphate (competitive), Ni2+, Zn2+, D-ribose 5-phosphate (competitive), D-ribulose 5-phosphate (competitive), Sr2+, Cd2+; evidence: PMID 2341161. Note: An amyloplastic protein with phosphohexose isomerase activity was partially purified from the immature endosperm of wheat (Triticum aestivum) grains collected 26 days after anthesis. The enzyme was purified 133-fold, and its kinetic characteristics were determined. Although the enzyme showed a pH optimum around 8.6, it retained a relatively high activity upto pH 10.0. The enzyme displayed typical hyperbolical kinetics with both β-D-glucose 6-phosphate and β-D-fructofuranose 6-phosphate. pH affected the Km (F6P): whereas the Km (F6P) remained the same at pH 7.0 and 8.6, its value was much higher (390 μM) at pH 9.5. The purified enzyme was stable at 4 C for more than a month and did not lost any activity when incubated at 40 C for 15 min, but lost 50% activity at 55 C. The F6P/G6P ratio was determined as approximately 3:1, suggesting that this enzyme is involved in starch biosynthesis. A number of inhibitors were tested, out of which only D-gluconate 6-phosphate (Ki 180 μM), D-ribose 5-phosphate (Ki 140 μM) and D-ribulose 5-phosphate (Ki 130 μM) were physiologically significant. A number of pentose phosphate pathway intermediates did show inhibitory activity towards the enzyme, which was however not deemed physiologically significant.
2. β-D-fructofuranose 6-phosphate <=> D-mannopyranose 6-phosphate (EC 5.3.1.8; MANNPISOM-RXN)
   enzyme: mannose-6-phosphate isomerase [Arabidopsis thaliana], encoded by AT1G67070, AT3G02570
   enzyme: phosphomannose isomerase [Cassia coluteoides], gene not recorded; inhibited by D-mannonate 6-phosphate (competitive), D-erythrose 4-phosphate (competitive), 2-deoxy-6-phospho-D-gluconate (competitive), D-mannitol 1-phosphate (competitive). Note: Phosphomannose isomerase (PMI) is involved in the early steps of the (1->4) β mannan chain of galactomannan by catalyzing the conversion of fructose-6-phosphate to mannose-6-phosphate. It is also involved in the reverse reaction during utilization of mannose. PMI was isolated from germinating Cassia coluteoides seeds. An isozyme of PMI was found in developing Cassia coluteoides pods. Both enzyme displayed maximal activity at pH 7.0, with 50% activity at about pH 6.0, but both showed relatively high activity up to pH 11. Their Km values with mannose-6-phosphate slightly varied from 1600 μM to 1900 μM for the seed and pod isozyme, respectively.
   enzyme: phosphomannose isomerase [Apium graveolens], gene not recorded. Note: Phosphomannose isomerase (PMI) is involved in the early steps of the (1->4) β mannan chain of galactomannan by catalyzing the conversion of fructose-6-phosphate to mannose-6-phosphate. It is also involved in the reverse reaction during utilization of mannose. Very high PMI activity (0.5 to 1.0 μmol.min^-1.g^-1 fresh weight) was detected in the petioles of Apium graveolens. The enzyme has not been purified.
3. D-mannopyranose 6-phosphate <=> α-D-mannose 1-phosphate (EC 5.4.2.8; PHOSMANMUT-RXN)
   enzyme: phosphomannomutase [Arabidopsis thaliana], encoded by AT2G45790
4. H+ + α-D-mannose 1-phosphate + GTP => GDP-α-D-mannose + pyrophosphate (EC 2.7.7.13; 2.7.7.13-RXN)
   enzyme: GDP-D-mannose pyrophosphorylase [Arabidopsis thaliana], encoded by VTC1 (AT2G39770); evidence: PMID 10097187. Note: The characterization of the vtc1 mutant, which has a 75% reduction of ascorbic acid level compared to wild type plants, and the subsequent cloning of the vtc1 gene provided the first time strong genetic evidence for the plant ascorbic acid biosynthesis pathway. The vtc1 encoded GDP-D-mannose pyrophosphorylase provides GDP-D-mannose and thus directly supports the proposed plant pathway that ascorbic acid is synthesized via GDP-D-mannose.

Genes (6): GPIS, PGI1, AT1G67070, AT3G02570, AT2G45790, VTC1

Identifier: PWY-5659
Pathway class: GDP-sugar Biosynthesis
Linked pathways: β-D-fructofuranose 6-phosphate -> sucrose degradation III (sucrose invertase); GDP-α-D-mannose -> GDP-L-fucose biosynthesis I (from GDP-D-mannose) -> GDP-L-galactose biosynthesis
References: PMID 10097187, 11226227

Summary:
General Information: Most of the carbon fixed by higher plants is used in the the synthesis of the cell wall. In addition, smaller amounts are also incorporated into a variety of glycosylated molecules, such as glycoproteins, proteoglycans and glycolipids. The enzymes involved in the synthesis of these molecules are known as glycosyltransferases, which utilize nucleoside 5'-diphospho-sugars (also known as or NTP-sugars, sugar nucleotides or nucleotide sugars) as donor substrates. Two of the major points of synthesis of NTP-sugars are the synthesis of UDP-D-glucose and GDP-α-D-mannose, from which most other NTP-sugars are derived. GDP-α-D-mannose is synthesized from α-D-mannose 1-phosphate and GTP by a GDP-mannose pyrophosphorylase. GDP-mannose is a precursor for a number of other GDP-sugars including GDP-L-fucose and GDP-β-L-galactose, the latter being involved in ascorbic acid (vitamin C) biosynthesis (see L-ascorbate biosynthesis I (L-galactose pathway)). Furthermore, GDP-mannose is important for the addition of mannose residues to cell wall molecules [PMID 11226227], as well as a precursor of GDP-fucose (see GDP-L-fucose biosynthesis I (from GDP-D-mannose)), which is used to add fucose residues [PMID 10373113, 11226227].
